MNXR119063: reaction in the MetaNetX namespace

Reaction: diphosphate (MNXM11) + AMP (MNXM728294) + 2-naphthoyl-CoA (MNXM739358) = 3 H(+) (MNXM1) + ATP (MNXM3) + 2-naphthoic acid (MNXM4298) + CoA (MNXM727276)
Mass and charge balanced.
Compounds:
- diphosphate (MNXM11; chebi:33019), HO7P2, charge -3, SMILES [H]OP(=O)([O-])OP(=O)([O-])[O-]
- AMP (MNXM728294; chebi:456215), C10H12N5O7P, charge -2, SMILES NC1=NC=NC2=C1N=CN2[C@@H]1O[C@H](COP(=O)([O-])[O-])[C@@H](O)[C@H]1O
- 2-naphthoyl-CoA (MNXM739358; chebi:34300), C32H42N7O17P3S, charge 0, SMILES CC(C)(COP(=O)(O)OP(=O)(O)OC[C@H]1O[C@@H](N2C=NC3=C2N=CN=C3N)[C@H](O)[C@@H]1OP(=O)(O)O)[C@@H](O)C(=O)NCCC(=O)NCCSC(=O)C1=CC2=C(C=CC=C2)C=C1
- H(+) (MNXM1; mnx:PROTON), H, charge 1, SMILES [H+]
- ATP (MNXM3; chebi:30616), C10H12N5O13P3, charge -4, SMILES NC1=NC=NC2=C1N=CN2[C@@H]1O[C@H](COP(=O)([O-])OP(=O)([O-])OP(=O)([O-])[O-])[C@@H](O)[C@H]1O
- 2-naphthoic acid (MNXM4298; chebi:36106), C11H8O2, charge 0, SMILES O=C(O)C1=CC2=CC=CC=C2C=C1
- CoA (MNXM727276; chebi:57287), C21H32N7O16P3S, charge -4, SMILES CC(C)(COP(=O)([O-])OP(=O)([O-])OC[C@H]1O[C@@H](N2C=NC3=C2N=CN=C3N)[C@H](O)[C@@H]1OP(=O)([O-])[O-])[C@@H](O)C(=O)NCCC(=O)NCCS
EC numbers: 6.2.1

The same reaction in each source database:
- MetaCyc RXN-15000: 2-naphthoate + coenzyme A + ATP => 2-naphthoyl-CoA + diphosphate + AMP
- ModelSEED rxn46755: ATP + CoA + 2-Naphthoic acid = PPi + AMP + H+ + 2-Naphthoyl-CoA
